Organism: Shewanella sp. (strain DB6705)

Sub-pathway: L-threonine from L-aspartate
Step 2 of 5: Aspartate-semialdehyde dehydrogenase, gene asd, UniProt Q56732, EC 1.2.1.11
  L-aspartate 4-semialdehyde + phosphate + NADP(+) = 4-phospho-L-aspartate + NADPH + H(+) [RHEA:24284]
  Evidence for the pathway: by sequence model

Pathway: L-threonine biosynthesis (amino-acid biosynthesis) in Shewanella sp. (strain DB6705).
